# 16S rRNA (cytosine967-C5)-methyltransferase
EC 2.1.1.176
Class: Transferases > Transferring one-carbon groups > Methyltransferases
Systematic name: S-adenosyl-L-methionine:16S rRNA (cytosine967-C5)-methyltransferase
Also called: rsmB (gene name); fmu (gene name); 16S rRNA m5C967 methyltransferase

Reaction:
  S-adenosyl-L-methionine + cytosine967 in 16S rRNA = S-adenosyl-L-homocysteine + 5-methylcytosine967 in 16S rRNA

Substrates:
  S-adenosyl-L-methionine; cytosine967 in 16S rRNA

Products:
  S-adenosyl-L-homocysteine; 5-methylcytosine967 in 16S rRNA

Comment:
  The enzyme specifically methylates cytosine967 at C5 in 16S rRNA.

Orthologs:
  16S rRNA (cytosine967-C5)-methyltransferase (rsmB, sun, K03500): Arabidopsis AT3G13180; E. coli rsmB

History:
  EC 2.1.1.176 created 2010

References:
  Tscherne JS et al. Purification, cloning, and characterization of the 16S RNA m5C967 methyltransferase from Escherichia coli. Biochemistry 38:1884-92 (1999) PMID:10026269
  Gu XR et al. Identification of the 16S rRNA m5C967 methyltransferase from Escherichia coli. Biochemistry 38:4053-7 (1999) PMID:10194318
  Foster PG et al. The first structure of an RNA m5C methyltransferase, Fmu, provides insight into catalytic mechanism and specific binding of RNA substrate. Structure 11:1609-20 (2003) PMID:14656444
